Transport systems of one family in the Transporter Classification Database (Auxiliary transport proteins).

Substrates: pyruvate, ATP
  Protein: PKM (P14618) - Pyruvate kinase PKM - Homo sapiens (Human)

The entry described above is Family 8.A.261 (TC 8.A.261).